Pathway figure: Binding of hyaluronan to the extracellular domain of CD44 initiates pro-tumoral signaling
Paper: Targeting the Stromal Pro-Tumoral Hyaluronan-CD44 Pathway in Pancreatic Cancer. Tomas Koltai, et al. Int J Mol Sci. 2021 Apr;22(8):3953. PMC8069142, F5
Possible Homo sapiens genes, matched automatically to the figure's text: CD44, ACTA1, ACTA2, ACTG1, ACTB, ACTC1, ACTG2, ETV5

Caption: The binding of hyaluronan to the extracellular domain of CD44 initiates pro-tumoral signaling. The intracellular portion of CD44 undergoes intra-membrane proteolysis releasing the intra-cytoplasmic domain that promotes the transcription of genes that induce survival, migration, invasion, metastasis, and angiogenesis. [].
